A drug

Properties
- Component: Chlorpheniramine polistirex, Codeine polistirex

Efficacy
- Antitussive

Metabolism
- Enzyme: UGT2B7, UGT2B4, CYP3A4, CYP2D6

Class
- Metabolizing enzyme substrate
- DG01644  CYP2D6 substrate
- DG01633  CYP3A/CYP3A4 substrate
- DG02913  CYP3A4 substrate
- DG02924  UGT substrate
- DG03189  UGT2B4 substrate
- DG03190  UGT2B7 substrate

This drug is Chlorpheniramine polistirex and codeine polistirex.
KEGG drug D12313
Also called: Tuzistra (TN)

Classification
- Anatomical Therapeutic Chemical (ATC) classification > R RESPIRATORY SYSTEM > R06 ANTIHISTAMINES FOR SYSTEMIC USE > R06A ANTIHISTAMINES FOR SYSTEMIC USE > R06AB Substituted alkylamines > R06AB54 Chlorphenamine, combinations
- Drug groups > Metabolizing enzyme substrate > DG01644  CYP2D6 substrate
- Drug groups > Metabolizing enzyme substrate > DG01633  CYP3A/CYP3A4 substrate > DG02913  CYP3A4 substrate
- Drug groups > Metabolizing enzyme substrate > DG02924  UGT substrate > DG03189  UGT2B4 substrate
- Drug groups > Metabolizing enzyme substrate > DG02924  UGT substrate > DG03190  UGT2B7 substrate
- Drug metabolizing enzymes and transporters [br08309.html] > Drug metabolizing enzymes

Comment
- Codeine is metabolized by UGT2B7, UGT2B4, CYP3A4 and CYP2D6.
- Chlorpheniramine is metabolized by CYP2D6.
- ATC code: R06AB54
